Pseudomonas aeruginosa PA14 (BioModels MODEL2205090001): Styrene degradation
Organism: Pseudomonas aeruginosa UCBPP-PA14
4 reactions and 5 genes.
The model assigns no subsystems; reactions are grouped by the KEGG pathway of their KEGG reaction, so a group may be only a fragment of its pathway.

- H2O + NAD+ + Phenylacetaldehyde <-> 2 H+ + NADH + Phenylacetic acid in the cytosol. Aldehyde dehydrogenase (phenylacetaldehyde, NAD) (EC 1.2.1.5, 1.2.1.39), encoded by PA14_11190.
- O2 + Homogentisate -> H+ + 4 Maleylacetoacetate in the cytosol. Homogentisateoxygen 1 2 oxidoreductase  decyclizing (EC 1.13.11.5), encoded by PA14_38510.
- 4 Maleylacetoacetate -> 4 Fumarylacetoacetate in the cytosol. Maleylacetoacetate isomerase (EC 5.2.1.2, 5.2.1.4), encoded by PA14_38550 or PA14_32650.
- H2O + 4 Fumarylacetoacetate -> Acetoacetate + Fumarate + H+ in the cytosol. Fumarylacetoacetase (EC 3.7.1.2), encoded by PA14_38530.